Automatic matches of the figure's words to Homo sapiens gene names (unchecked): RHO, RDX, MSN, EZR, GPHN, GABARAP, NSF, APP, CP
Automatic matches of the figure's words to Mus musculus gene names (unchecked): Rho, Rhoa, Rdx, Msn, Ezr, Arp, Gphn, Gabarap, Nsf, App, Cp

Caption: Phosphopeptides from the MOE and FOE phosphoproteomes are represented in some distinct signaling pathways, including Rho signaling for MOE (A), GABA signaling for FOE (B) and amyloid processing for FOE (C). Within specific pathways blue shading indicates MOE phosphopeptides and orange shading indicates FOE phosphopeptides. The schematic for the amyloid pathway also indicates how some of the major pathways represented by the FOE phosphoproteome (indicated in yellow) are also linked to the amyloid processing. The pathways were generated by Ingenuity Pathway Analysis (IngenuityRSystems, www.ingenuity.com).
Paper: Corticotropin-releasing factor overexpression gives rise to sex differences in Alzheimer's disease-related signaling. Debra Bangasser, et al. Mol Psychiatry. 2017 Aug;22(8):1126-1133. PMC5395355, F2
Pathway figure: Phosphopeptides from the MOE and FOE phosphoproteomes are represented in some distinct signaling pathways, including Rho signaling for MOE (A), GABA signaling for FOE (B) and amyloid processing for FOE (C)
